Reaction: 3-Oxovalproic acid = 3-Hydroxyvalproic acid
Not balanced or not checked.

The same reaction in each source database:
- KEGG: 3-Hydroxyvalproic acid <=> 3-Oxovalproic acid
- ModelSEED: 3-OH-VPA = 2 H+ + 3-Keto-VPA

Names: R08335

Source identifiers: KEGG R08335, ModelSEED rxn11862
MetaNetX MNXR111886
